Mnk 1/2 signaling
First‐in‐Human, Healthy Volunteers Integrated Protocol of ETC‐206, an Oral Mnk 1/2 Kinase Inhibitor Oncology Drug. Vincenzo Teneggi, et al. Clin Transl Sci. 2020 Jan;13(1):57-66. PMC6951458, Figure 1

Schematic diagram of Mnk 1/2 signaling. The extracellular signal‐regulated kinase and p38 mitogen‐activated protein kinase pathways phosphorylate and activate Mnk 1/2 kinases. Mnk 1/2 kinases phosphorylate the eukaryotic translation initiation factor 4E, which initiates protein translation and promotes tumor development. Mnk 1/2 kinases affect other less explored targets. The PI3K/Akt/mTOR/S6Ks pathway may also phosphorylate the eIF4E. P, phosphorylate.

Candidate Homo sapiens genes, from OCR of the figure and alias matching: EIF4E, HNRNPA1, SPRY2
